stat6 (ZFIN:ZDB-GENE-030131-9359)
Organism: Danio rerio
Type: Gene Ontology causal activity model

Annotated activities:
- stat6 acts causally upstream of or within innate immune response [mutant phenotype: PMID 29942316]